Relations of Homo sapiens GALNTL6 in HumanCyc, through Pathway Commons
Pathway Commons derived these pairs by rule from the database's reactions. Any PMIDs belong to those reactions, and may not test the pair.

GALNTL6 catalyses a step that follows the step catalysed by CDC14A; CDC14B; CDC14C; CDKN3; CHP1; CTDNEP1; CTDP1; CTDSP1; CTDSP2; DUSP1; DUSP10; DUSP12; DUSP13A; DUSP13B; DUSP14; DUSP15; DUSP16; DUSP18; DUSP19; DUSP2; DUSP21; DUSP22; DUSP23; DUSP26; DUSP28.
GALNTL6 catalyses a step that follows the step catalysed by DUSP29; DUSP3; DUSP4; DUSP5; DUSP6; DUSP7; DUSP8; DUSP9; EPM2A; GALE [PMID 15175331]; ILKAP; OGA [PMID 11788610]; PHLPP1; PHLPP2; PPEF1; PPEF2; PPM1A; PPM1B; PPM1D; PPM1E; PPM1F; PPM1G; PPM1H; PPM1J; PPM1K.
GALNTL6 catalyses a step that follows the step catalysed by PPM1L; PPM1M; PPM1N; PPP1CA; PPP1CC; PPP1R10; PPP1R1C; PPP1R2C; PPP1R2P1; PPP1R3B; PPP1R3C; PPP1R3D; PPP1R7; PPP2CA; PPP2R1A; PPP2R5C; PPP3CA; PPP3CB; PPP3CC; PPP3R2; PPP4C; PPP4R1L; PPP4R2; PPP5C; PPP6C.
GALNTL6 catalyses a step that follows the step catalysed by PPTC7; PTEN [PMID 9256433]; PTPMT1; SSH1; SSH2; SSH3; SSU72; UBLCP1; UGT2A1.
GALNTL6 catalyses a step that precedes the step catalysed by NME1 [PMID 9924799]; NME2 [PMID 9924799]; NME2P1; NME3; NME4 [PMID 9098850]; NME5; NME6; NME7; RRM1 [PMID 16376858]; RRM2 [PMID 16376858]; RRM2B.
GALNTL6 controls consumption of UDP-N-acetyl-alpha-D-galactosamine(2-).
GALNTL6 controls production of UDP(3-) [PMID 9295285, 9394011, 22183981].